One subsystem of ic_1306, a genome-scale metabolic model of Escherichia coli CFT073: 3 reactions and 5 genes.

reaction | equation | compartment | EC | gene rule | PMID
D Galactosamine 6 phosphate isomerase | N Acetyl D galactosamine 6 phosphate + H2O → D Galactosamine 6 phosphate + Ammonium | cytosol | - | C_RS18500 | -
N Acetyl D Galactosamine 6 phosphate isomerase | D Galactosamine 6 phosphate + H2O → Ammonium + D-Tagatose 6-phosphate | cytosol | 5.3.1.- | C_RS18500 | -
D Galactosamine transport via PEPPyr  periplasm | D Galactosamine [periplasm] + Phosphoenolpyruvate [cytosol] → D Galactosamine 6 phosphate [cytosol] + Pyruvate [cytosol] | several | - | C_RS18465 and C_RS18485 and C_RS18490 and C_RS18495 | -

Genes: C_RS18500, C_RS18465, C_RS18485, C_RS18490, C_RS18495

Subsystem: Alternate Carbon source